Biosynthesis of secondary metabolites in Sungouiella intermedia (part 3 of 4)
Subsystem of sintGEM, a genome-scale metabolic model of Sungouiella intermedia. It holds 587 reactions and 231 genes.

reaction | equation | compartment | EC | gene rule | PMID
r_2171: B-hydroxyacyl-CoA dehydratase (trans-icos-2-enoyl-CoA) | 3-hydroxyicosanoyl-CoA <-> H2O + trans-icos-2-enoyl-CoA | endoplasmic reticulum membrane | 4.2.1.134 | YJL097W [Seq_1867] | 22345606
r_2178: trans-2-enoyl-CoA reductase (n-C20:0CoA) | H+ + NADPH + trans-icos-2-enoyl-CoA -> icosanoyl-CoA + NADP(+) | endoplasmic reticulum membrane | 1.3.1.93 | YDL015C [Seq_1091] | 22345606
r_2158: elongase II or III (3-oxodocosanoyl-CoA) | malonyl-CoA + H+ + icosanoyl-CoA -> CO2 + CoA + 3-oxodocosanoyl-CoA | endoplasmic reticulum membrane | 2.3.1.199 | YCR034W [Seq_339] or YLR372W [Seq_4134] | 22345606
r_2165: B-ketoacyl-CoA reductase (3-hydroxydocosanoyl-CoA) | H+ + 3-oxodocosanoyl-CoA + NADPH -> NADP(+) + 3-hydroxydocosanoyl-CoA | endoplasmic reticulum membrane | 1.1.1.330 | YBR159W [Seq_1205] | 22345606
r_2172: B-hydroxyacyl-CoA dehydratase (trans-docos-2-enoyl-CoA) | 3-hydroxydocosanoyl-CoA <-> H2O + trans-docos-2-enoyl-CoA | endoplasmic reticulum membrane | 4.2.1.134 | YJL097W [Seq_1867] | 22345606
r_2179: trans-2-enoyl-CoA reductase (n-C22:0CoA) | H+ + NADPH + trans-docos-2-enoyl-CoA -> docosanoyl-CoA + NADP(+) | endoplasmic reticulum membrane | 1.3.1.93 | YDL015C [Seq_1091] | 22345606
r_2159: elongase II or III (3-oxotetracosanoyl-CoA) | malonyl-CoA + H+ + docosanoyl-CoA -> CO2 + CoA + 3-oxotetracosanoyl-CoA | endoplasmic reticulum membrane | 2.3.1.199 | YCR034W [Seq_339] or YLR372W [Seq_4134] | 22345606
r_2166: B-ketoacyl-CoA reductase (3-hydroxytetracosanoyl-CoA) | H+ + 3-oxotetracosanoyl-CoA + NADPH -> NADP(+) + 3-hydroxytetracosanoyl-CoA | endoplasmic reticulum membrane | 1.1.1.330 | YBR159W [Seq_1205] | 22345606
r_2173: B-hydroxyacyl-CoA dehydratase (trans-tetracos-2-enoyl-CoA) | 3-hydroxytetracosanoyl-CoA <-> H2O + trans-tetracos-2-enoyl-CoA | endoplasmic reticulum membrane | 4.2.1.134 | YJL097W [Seq_1867] | 22345606
r_2180: trans-2-enoyl-CoA reductase (n-C24:0CoA) | H+ + NADPH + trans-tetracos-2-enoyl-CoA -> tetracosanoyl-CoA + NADP(+) | endoplasmic reticulum membrane | 1.3.1.93 | YDL015C [Seq_1091] | 22345606
r_2160: elongase III (3-oxohexacosanoyl-CoA) | malonyl-CoA + H+ + tetracosanoyl-CoA -> CO2 + CoA + 3-oxohexacosanoyl-CoA | endoplasmic reticulum membrane | 2.3.1.199 | YLR372W [Seq_4134] | 22345606
r_2167: B-ketoacyl-CoA reductase ((S)-3-hydroxyhexacosanoyl-CoA) | H+ + 3-oxohexacosanoyl-CoA + NADPH -> NADP(+) + (S)-3-hydroxyhexacosanoyl-CoA | endoplasmic reticulum membrane | 1.1.1.330 | YBR159W [Seq_1205] | 22345606
r_2174: B-hydroxyacyl-CoA dehydratase (trans-hexacos-2-enoyl-CoA) | (S)-3-hydroxyhexacosanoyl-CoA <-> H2O + trans-hexacos-2-enoyl-CoA | endoplasmic reticulum membrane | 4.2.1.134 | YJL097W [Seq_1867] | 22345606
r_2181: trans-2-enoyl-CoA reductase (n-C26:0CoA) | H+ + NADPH + trans-hexacos-2-enoyl-CoA -> NADP(+) + hexacosanoyl-CoA | endoplasmic reticulum membrane | 1.3.1.93 | YDL015C [Seq_1091] | 22345606
r_2310: glycerol-3-phosphate acyltransferase (18:0), ER membrane | stearoyl-CoA + glycerol 3-phosphate -> CoA + 1-acyl-sn-glycerol 3-phosphate (18:0) | endoplasmic reticulum membrane | 2.3.1.15, 2.3.1.42 | YBL011W [Seq_3336] or YBL011W [Seq_4643] | 22345606
r_2337: 1-acyl-sn-glycerol-3-phosphate acyltransferase (1-18:0, 2-18:1), ER membrane | oleoyl-CoA + 1-acyl-sn-glycerol 3-phosphate (18:0) -> CoA + phosphatidate (1-18:0, 2-18:1) | endoplasmic reticulum membrane | 2.3.1.23, 2.3.1.51 | YDL052C [Seq_465] | 22345606
r_2349: PA phosphatase (1-18:0, 2-18:1), ER membrane | H2O + phosphatidate (1-18:0, 2-18:1) -> phosphate + diglyceride (1-18:0, 2-18:1) | endoplasmic reticulum membrane | 3.1.3.4 | YMR165C [Seq_291] | 22345606
r_2518: DAG kinase (1-18:0, 2-18:1), ER membrane | diglyceride (1-18:0, 2-18:1) + CTP -> H+ + phosphatidate (1-18:0, 2-18:1) + CDP | endoplasmic reticulum membrane | 2.7.1.174 | YOR311C [Seq_4617] | 22345606
r_2438: CDP-diacylglycerol synthase (1-18:0, 2-18:1), ER membrane | H+ + phosphatidate (1-18:0, 2-18:1) + CTP <-> diphosphate + CDP-diacylglycerol (1-18:0, 2-18:1) | endoplasmic reticulum membrane | 2.7.7.41 | YBR029C [Seq_2170] | 22345606
r_2452: PS synthase (1-18:0, 2-18:1), ER membrane | CDP-diacylglycerol (1-18:0, 2-18:1) + L-serine -> H+ + CMP + phosphatidyl-L-serine (1-18:0, 2-18:1) | endoplasmic reticulum membrane | 2.7.8.8 | YER026C [Seq_3269] | 22345606
r_2526: ethanolaminephosphotransferase (1-18:0, 2-18:1), ER membrane | diglyceride (1-18:0, 2-18:1) + CDP-ethanolamine -> H+ + CMP + phosphatidylethanolamine (1-18:0, 2-18:1) | endoplasmic reticulum membrane | 2.7.8.1, 2.7.8.2 | YNL130C [Seq_936] | 22345606
r_2494: PE methyltransferase (1-18:0, 2-18:1), ER membrane | S-adenosyl-L-methionine + phosphatidylethanolamine (1-18:0, 2-18:1) -> H+ + S-adenosyl-L-homocysteine + phosphatidyl-N-methylethanolamine (1-18:0, 2-18:1) | endoplasmic reticulum membrane | 2.1.1.17, 2.1.1.71 | YGR157W [Seq_1775] or YJR073C [Seq_2713] | 22345606
r_2502: phosphatidyl-N-methylethanolamine methyltransferase (1-18:0, 2-18:1), ER membrane | S-adenosyl-L-methionine + phosphatidyl-N-methylethanolamine (1-18:0, 2-18:1) -> H+ + S-adenosyl-L-homocysteine + phosphatidyl-N,N-dimethylethanolamine (1-18:0, 2-18:1) | endoplasmic reticulum membrane | 2.1.1.17, 2.1.1.71 | YJR073C [Seq_2713] | 22345606
r_2510: phosphatidyl-N,N-dimethylethanolamine methyltransferase (1-18:0, 2-18:1), ER membrane | S-adenosyl-L-methionine + phosphatidyl-N,N-dimethylethanolamine (1-18:0, 2-18:1) -> H+ + S-adenosyl-L-homocysteine + phosphatidylcholine (1-18:0, 2-18:1) | endoplasmic reticulum membrane | 2.1.1.17, 2.1.1.71 | YJR073C [Seq_2713] | 22345606
r_2534: cholinephosphotransferase (1-18:0, 2-18:1), ER membrane | diglyceride (1-18:0, 2-18:1) + CDP-choline -> H+ + CMP + phosphatidylcholine (1-18:0, 2-18:1) | endoplasmic reticulum membrane | 2.7.8.1, 2.7.8.2 | YNL130C [Seq_936] | 22345606
r_2314: dihydroxyacetone phosphate acyltransferase (18:0), ER membrane | stearoyl-CoA + dihydroxyacetone phosphate -> CoA + acylglycerone phosphate (18:0) | endoplasmic reticulum membrane | 2.3.1.15, 2.3.1.42 | YBL011W [Seq_3336] or YBL011W [Seq_4643] | 22345606
r_2308: glycerol-3-phosphate acyltransferase (16:0), ER membrane | palmitoyl-CoA + glycerol 3-phosphate -> CoA + 1-acyl-sn-glycerol 3-phosphate (16:0) | endoplasmic reticulum membrane | 2.3.1.15, 2.3.1.42 | YBL011W [Seq_3336] or YBL011W [Seq_4643] | 22345606
r_2333: 1-acyl-sn-glycerol-3-phosphate acyltransferase (1-16:0, 2-18:1), ER membrane | oleoyl-CoA + 1-acyl-sn-glycerol 3-phosphate (16:0) -> CoA + phosphatidate (1-16:0, 2-18:1) | endoplasmic reticulum membrane | 2.3.1.23, 2.3.1.51 | YDL052C [Seq_465] | 22345606
r_2345: PA phosphatase (1-16:0, 2-18:1), ER membrane | H2O + phosphatidate (1-16:0, 2-18:1) -> phosphate + diglyceride (1-16:0, 2-18:1) | endoplasmic reticulum membrane | 3.1.3.4 | YMR165C [Seq_291] | 22345606
r_2516: DAG kinase (1-16:0, 2-18:1), ER membrane | diglyceride (1-16:0, 2-18:1) + CTP -> H+ + phosphatidate (1-16:0, 2-18:1) + CDP | endoplasmic reticulum membrane | 2.7.1.174 | YOR311C [Seq_4617] | 22345606
r_2436: CDP-diacylglycerol synthase (1-16:0, 2-18:1), ER membrane | H+ + phosphatidate (1-16:0, 2-18:1) + CTP <-> diphosphate + CDP-diacylglycerol (1-16:0, 2-18:1) | endoplasmic reticulum membrane | 2.7.7.41 | YBR029C [Seq_2170] | 22345606
r_2450: PS synthase (1-16:0, 2-18:1), ER membrane | CDP-diacylglycerol (1-16:0, 2-18:1) + L-serine -> H+ + CMP + phosphatidyl-L-serine (1-16:0, 2-18:1) | endoplasmic reticulum membrane | 2.7.8.8 | YER026C [Seq_3269] | 22345606
r_2524: ethanolaminephosphotransferase (1-16:0, 2-18:1), ER membrane | diglyceride (1-16:0, 2-18:1) + CDP-ethanolamine -> H+ + CMP + phosphatidylethanolamine (1-16:0, 2-18:1) | endoplasmic reticulum membrane | 2.7.8.1, 2.7.8.2 | YNL130C [Seq_936] | 22345606
r_2492: PE methyltransferase (1-16:0, 2-18:1), ER membrane | S-adenosyl-L-methionine + phosphatidylethanolamine (1-16:0, 2-18:1) -> H+ + S-adenosyl-L-homocysteine + phosphatidyl-N-methylethanolamine (1-16:0, 2-18:1) | endoplasmic reticulum membrane | 2.1.1.17, 2.1.1.71 | YGR157W [Seq_1775] or YJR073C [Seq_2713] | 22345606
r_2500: phosphatidyl-N-methylethanolamine methyltransferase (1-16:0, 2-18:1), ER membrane | S-adenosyl-L-methionine + phosphatidyl-N-methylethanolamine (1-16:0, 2-18:1) -> H+ + S-adenosyl-L-homocysteine + phosphatidyl-N,N-dimethylethanolamine (1-16:0, 2-18:1) | endoplasmic reticulum membrane | 2.1.1.17, 2.1.1.71 | YJR073C [Seq_2713] | 22345606
r_2508: phosphatidyl-N,N-dimethylethanolamine methyltransferase (1-16:0, 2-18:1), ER membrane | S-adenosyl-L-methionine + phosphatidyl-N,N-dimethylethanolamine (1-16:0, 2-18:1) -> H+ + S-adenosyl-L-homocysteine + phosphatidylcholine (1-16:0, 2-18:1) | endoplasmic reticulum membrane | 2.1.1.17, 2.1.1.71 | YJR073C [Seq_2713] | 22345606
r_2532: cholinephosphotransferase (1-16:0, 2-18:1), ER membrane | diglyceride (1-16:0, 2-18:1) + CDP-choline -> H+ + CMP + phosphatidylcholine (1-16:0, 2-18:1) | endoplasmic reticulum membrane | 2.7.8.1, 2.7.8.2 | YNL130C [Seq_936] | 22345606
r_2312: dihydroxyacetone phosphate acyltransferase (16:0), ER membrane | palmitoyl-CoA + dihydroxyacetone phosphate -> CoA + acylglycerone phosphate (16:0) | endoplasmic reticulum membrane | 2.3.1.15, 2.3.1.42 | YBL011W [Seq_3336] or YBL011W [Seq_4643] | 22345606
r_2234: peroxisomal acyl-CoA thioesterase (16:1) | H2O + palmitoleoyl-CoA(4-) -> CoA + H+ + palmitoleate | peroxisome | 3.1.2.2 | YJR019C [Seq_126] or YJR019C [Seq_2848] or YJR019C [Seq_4716] | 16490786
r_2235: peroxisomal acyl-CoA thioesterase (18:1) | H2O + oleoyl-CoA -> CoA + H+ + oleate | peroxisome | 3.1.2.2 | YJR019C [Seq_126] or YJR019C [Seq_2848] or YJR019C [Seq_4716] | 16490786
r_2242: acyl-CoA oxidase (palmitoleoyl-CoA) | oxygen + palmitoleoyl-CoA(4-) -> hydrogen peroxide + trans-2,cis-9-hexadecadienoyl-CoA | peroxisome | 1.3.3.6 | YGL205W [Seq_2351] or YGL205W [Seq_73] | 12697341
r_2245: acyl-CoA oxidase (oleoyl-CoA) | oleoyl-CoA + oxygen -> hydrogen peroxide + trans-2,cis-9-octadecadienoyl-CoA | peroxisome | 1.3.3.6 | YGL205W [Seq_2351] or YGL205W [Seq_73] | 12697341
r_2283: acetyl-CoA C-acyltransferase (acetyl-CoA) | CoA + acetoacetyl-CoA -> 2 acetyl-CoA | peroxisome | 2.3.1.16 | YIL160C [Seq_4462] | 12697341
r_2284: acetyl-CoA C-acyltransferase (butanoyl-CoA) | CoA + 3-oxohexanoyl-CoA -> acetyl-CoA + butanoyl-CoA | peroxisome | 2.3.1.16 | YIL160C [Seq_4462] | 12697341
r_2232: peroxisomal acyl-CoA thioesterase (4:0) | H2O + butanoyl-CoA -> CoA + H+ + butyrate | peroxisome | 3.1.2.2 | YJR019C [Seq_126] or YJR019C [Seq_2848] or YJR019C [Seq_4716] | 16490786
r_2236: acyl-CoA oxidase (butanoyl-CoA) | oxygen + butanoyl-CoA -> hydrogen peroxide + but-2-enoyl-CoA | peroxisome | 1.3.3.6 | YGL205W [Seq_2351] or YGL205W [Seq_73] | 12697341
r_2285: acetyl-CoA C-acyltransferase (hexanoyl-CoA) | CoA + 3-oxooctanoyl-CoA -> acetyl-CoA + hexanoyl-CoA | peroxisome | 2.3.1.16 | YIL160C [Seq_4462] | 12697341
r_2233: peroxisomal acyl-CoA thioesterase (6:0) | H2O + hexanoyl-CoA -> CoA + H+ + hexanoate | peroxisome | 3.1.2.2 | YJR019C [Seq_126] or YJR019C [Seq_2848] or YJR019C [Seq_4716] | 16490786
r_2237: acyl-CoA oxidase (hexanoyl-CoA) | oxygen + hexanoyl-CoA -> hydrogen peroxide + trans-hex-2-enoyl-CoA | peroxisome | 1.3.3.6 | YGL205W [Seq_2351] or YGL205W [Seq_73] | 12697341
r_2286: acetyl-CoA C-acyltransferase (stearoyl-CoA) | CoA + 3-oxoicosanoyl-CoA -> acetyl-CoA + stearoyl-CoA | peroxisome | 2.3.1.16 | YIL160C [Seq_4462] | 12697341
r_0124: acyl-CoA oxidase (octadecanoyl-CoA) | oxygen + stearoyl-CoA -> hydrogen peroxide + trans-octadec-2-enoyl-CoA | peroxisome | 1.3.3.6 | YGL205W [Seq_2351] or YGL205W [Seq_73] | -
r_0849: peroxisomal acyl-CoA thioesterase | H2O + stearoyl-CoA -> CoA + H+ + stearate | peroxisome | 3.1.2.2 | YJR019C [Seq_126] or YJR019C [Seq_2848] or YJR019C [Seq_4716] | 10092594
r_2287: acetyl-CoA C-acyltransferase (icosanoyl-CoA) | CoA + 3-oxodocosanoyl-CoA -> acetyl-CoA + icosanoyl-CoA | peroxisome | 2.3.1.16 | YIL160C [Seq_4462] | 12697341
r_2239: acyl-CoA oxidase (icosanoyl-CoA) | oxygen + icosanoyl-CoA -> hydrogen peroxide + trans-icos-2-enoyl-CoA | peroxisome | 1.3.3.6 | YGL205W [Seq_2351] or YGL205W [Seq_73] | 12697341
r_2288: acetyl-CoA C-acyltransferase (docosanoyl-CoA) | CoA + 3-oxotetracosanoyl-CoA -> acetyl-CoA + docosanoyl-CoA | peroxisome | 2.3.1.16 | YIL160C [Seq_4462] | 12697341
r_2240: acyl-CoA oxidase (docosanoyl-CoA) | oxygen + docosanoyl-CoA -> hydrogen peroxide + trans-docos-2-enoyl-CoA | peroxisome | 1.3.3.6 | YGL205W [Seq_2351] or YGL205W [Seq_73] | 12697341
r_2289: acetyl-CoA C-acyltransferase (cis-tetradec-7-enoyl-CoA) | CoA + 3-oxo-cis-hexadec-9-enoyl-CoA -> acetyl-CoA + cis-tetradec-7-enoyl-CoA | peroxisome | 2.3.1.16 | YIL160C [Seq_4462] | 12697341
r_2243: acyl-CoA oxidase (cis-tetradec-7-enoyl-CoA) | oxygen + cis-tetradec-7-enoyl-CoA -> hydrogen peroxide + trans-2,cis-7-tetradecadienoyl-CoA | peroxisome | 1.3.3.6 | YGL205W [Seq_2351] or YGL205W [Seq_73] | 12697341
r_2290: acetyl-CoA C-acyltransferase (cis-dodec-5-enoyl-CoA) | CoA + 3-oxo-cis-tetradec-7-enoyl-CoA -> acetyl-CoA + cis-dodec-5-enoyl-CoA | peroxisome | 2.3.1.16 | YIL160C [Seq_4462] | 12697341
r_2244: acyl-CoA oxidase (cis-dodec-5-enoyl-CoA) | oxygen + cis-dodec-5-enoyl-CoA -> hydrogen peroxide + trans-2,cis-5-dodecadienoyl-CoA | peroxisome | 1.3.3.6 | YGL205W [Seq_2351] or YGL205W [Seq_73] | 12697341
r_2291: acetyl-CoA C-acyltransferase (cis-dec-3-enoyl-CoA) | CoA + 3-oxo-cis-dodec-5-enoyl-CoA -> acetyl-CoA + cis-dec-3-enoyl-CoA | peroxisome | 2.3.1.16 | YIL160C [Seq_4462] | 12697341
r_2292: acetyl-CoA C-acyltransferase (cis-hexadec-7-enoyl-CoA) | CoA + 3-oxo-cis-octadec-9-enoyl-CoA -> acetyl-CoA + cis-hexadec-7-enoyl-CoA | peroxisome | 2.3.1.16 | YIL160C [Seq_4462] | 12697341
r_2246: acyl-CoA oxidase (cis-hexadec-7-enoyl-CoA) | oxygen + cis-hexadec-7-enoyl-CoA -> hydrogen peroxide + trans-2,cis-7-hexadecadienoyl-CoA | peroxisome | 1.3.3.6 | YGL205W [Seq_2351] or YGL205W [Seq_73] | 12697341
r_2293: acetyl-CoA C-acyltransferase (cis-tetradec-5-enoyl-CoA) | CoA + 3-oxo-cis-hexadec-7-enoyl-CoA -> acetyl-CoA + cis-tetradec-5-enoyl-CoA | peroxisome | 2.3.1.16 | YIL160C [Seq_4462] | 12697341
r_2247: acyl-CoA oxidase (cis-tetradec-5-enoyl-CoA) | oxygen + cis-tetradec-5-enoyl-CoA -> hydrogen peroxide + trans-2,cis-5-tetradecadienoyl-CoA | peroxisome | 1.3.3.6 | YGL205W [Seq_2351] or YGL205W [Seq_73] | 12697341
r_2294: acetyl-CoA C-acyltransferase (cis-dodec-3-enoyl-CoA) | CoA + 3-oxo-cis-tetradec-5-enoyl-CoA -> acetyl-CoA + cis-dodec-3-enoyl-CoA | peroxisome | 2.3.1.16 | YIL160C [Seq_4462] | 12697341
r_2309: glycerol-3-phosphate acyltransferase (16:1), ER membrane | palmitoleoyl-CoA(4-) + glycerol 3-phosphate -> CoA + 1-acyl-sn-glycerol 3-phosphate (16:1) | endoplasmic reticulum membrane | 2.3.1.15, 2.3.1.42 | YBL011W [Seq_3336] or YBL011W [Seq_4643] | 22345606
r_2335: 1-acyl-sn-glycerol-3-phosphate acyltransferase (1-16:1, 2-18:1), ER membrane | oleoyl-CoA + 1-acyl-sn-glycerol 3-phosphate (16:1) -> CoA + phosphatidate (1-16:1, 2-18:1) | endoplasmic reticulum membrane | 2.3.1.23, 2.3.1.51 | YDL052C [Seq_465] | 22345606
r_2347: PA phosphatase (1-16:1, 2-18:1), ER membrane | H2O + phosphatidate (1-16:1, 2-18:1) -> phosphate + diglyceride (1-16:1, 2-18:1) | endoplasmic reticulum membrane | 3.1.3.4 | YMR165C [Seq_291] | 22345606
r_2517: DAG kinase (1-16:1, 2-18:1), ER membrane | diglyceride (1-16:1, 2-18:1) + CTP -> H+ + phosphatidate (1-16:1, 2-18:1) + CDP | endoplasmic reticulum membrane | 2.7.1.174 | YOR311C [Seq_4617] | 22345606
r_2437: CDP-diacylglycerol synthase (1-16:1, 2-18:1), ER membrane | H+ + phosphatidate (1-16:1, 2-18:1) + CTP <-> diphosphate + CDP-diacylglycerol (1-16:1, 2-18:1) | endoplasmic reticulum membrane | 2.7.7.41 | YBR029C [Seq_2170] | 22345606
r_2451: PS synthase (1-16:1, 2-18:1), ER membrane | CDP-diacylglycerol (1-16:1, 2-18:1) + L-serine -> H+ + CMP + phosphatidyl-L-serine (1-16:1, 2-18:1) | endoplasmic reticulum membrane | 2.7.8.8 | YER026C [Seq_3269] | 22345606
r_2525: ethanolaminephosphotransferase (1-16:1, 2-18:1), ER membrane | diglyceride (1-16:1, 2-18:1) + CDP-ethanolamine -> H+ + CMP + phosphatidylethanolamine (1-16:1, 2-18:1) | endoplasmic reticulum membrane | 2.7.8.1, 2.7.8.2 | YNL130C [Seq_936] | 22345606
r_2493: PE methyltransferase (1-16:1, 2-18:1), ER membrane | S-adenosyl-L-methionine + phosphatidylethanolamine (1-16:1, 2-18:1) -> H+ + S-adenosyl-L-homocysteine + phosphatidyl-N-methylethanolamine (1-16:1, 2-18:1) | endoplasmic reticulum membrane | 2.1.1.17, 2.1.1.71 | YGR157W [Seq_1775] or YJR073C [Seq_2713] | 22345606
r_2501: phosphatidyl-N-methylethanolamine methyltransferase (1-16:1, 2-18:1), ER membrane | S-adenosyl-L-methionine + phosphatidyl-N-methylethanolamine (1-16:1, 2-18:1) -> H+ + S-adenosyl-L-homocysteine + phosphatidyl-N,N-dimethylethanolamine (1-16:1, 2-18:1) | endoplasmic reticulum membrane | 2.1.1.17, 2.1.1.71 | YJR073C [Seq_2713] | 22345606
r_2509: phosphatidyl-N,N-dimethylethanolamine methyltransferase (1-16:1, 2-18:1), ER membrane | S-adenosyl-L-methionine + phosphatidyl-N,N-dimethylethanolamine (1-16:1, 2-18:1) -> H+ + S-adenosyl-L-homocysteine + phosphatidylcholine (1-16:1, 2-18:1) | endoplasmic reticulum membrane | 2.1.1.17, 2.1.1.71 | YJR073C [Seq_2713] | 22345606
r_2533: cholinephosphotransferase (1-16:1, 2-18:1), ER membrane | diglyceride (1-16:1, 2-18:1) + CDP-choline -> H+ + CMP + phosphatidylcholine (1-16:1, 2-18:1) | endoplasmic reticulum membrane | 2.7.8.1, 2.7.8.2 | YNL130C [Seq_936] | 22345606
r_2311: glycerol-3-phosphate acyltransferase (18:1), ER membrane | oleoyl-CoA + glycerol 3-phosphate -> CoA + 1-acyl-sn-glycerol 3-phosphate (18:1) | endoplasmic reticulum membrane | 2.3.1.15, 2.3.1.42 | YBL011W [Seq_3336] or YBL011W [Seq_4643] | 22345606
r_2339: 1-acyl-sn-glycerol-3-phosphate acyltransferase (1-18:1, 2-18:1), ER membrane | oleoyl-CoA + 1-acyl-sn-glycerol 3-phosphate (18:1) -> CoA + phosphatidate (1-18:1, 2-18:1) | endoplasmic reticulum membrane | 2.3.1.23, 2.3.1.51 | YDL052C [Seq_465] | 22345606
r_2351: PA phosphatase (1-18:1, 2-18:1), ER membrane | H2O + phosphatidate (1-18:1, 2-18:1) -> phosphate + diglyceride (1-18:1, 2-18:1) | endoplasmic reticulum membrane | 3.1.3.4 | YMR165C [Seq_291] | 22345606
r_2519: DAG kinase (1-18:1, 2-18:1), ER membrane | diglyceride (1-18:1, 2-18:1) + CTP -> H+ + phosphatidate (1-18:1, 2-18:1) + CDP | endoplasmic reticulum membrane | 2.7.1.174 | YOR311C [Seq_4617] | 22345606
r_2439: CDP-diacylglycerol synthase (1-18:1, 2-18:1), ER membrane | H+ + phosphatidate (1-18:1, 2-18:1) + CTP <-> diphosphate + CDP-diacylglycerol (1-18:1, 2-18:1) | endoplasmic reticulum membrane | 2.7.7.41 | YBR029C [Seq_2170] | 22345606
r_2453: PS synthase (1-18:1, 2-18:1), ER membrane | CDP-diacylglycerol (1-18:1, 2-18:1) + L-serine -> H+ + CMP + phosphatidyl-L-serine (1-18:1, 2-18:1) | endoplasmic reticulum membrane | 2.7.8.8 | YER026C [Seq_3269] | 22345606
r_2527: ethanolaminephosphotransferase (1-18:1, 2-18:1), ER membrane | diglyceride (1-18:1, 2-18:1) + CDP-ethanolamine -> H+ + CMP + phosphatidylethanolamine (1-18:1, 2-18:1) | endoplasmic reticulum membrane | 2.7.8.1, 2.7.8.2 | YNL130C [Seq_936] | 22345606
r_2495: PE methyltransferase (1-18:1, 2-18:1), ER membrane | S-adenosyl-L-methionine + phosphatidylethanolamine (1-18:1, 2-18:1) -> H+ + S-adenosyl-L-homocysteine + phosphatidyl-N-methylethanolamine (1-18:1, 2-18:1) | endoplasmic reticulum membrane | 2.1.1.17, 2.1.1.71 | YGR157W [Seq_1775] or YJR073C [Seq_2713] | 22345606
r_2503: phosphatidyl-N-methylethanolamine methyltransferase (1-18:1, 2-18:1), ER membrane | S-adenosyl-L-methionine + phosphatidyl-N-methylethanolamine (1-18:1, 2-18:1) -> H+ + S-adenosyl-L-homocysteine + phosphatidyl-N,N-dimethylethanolamine (1-18:1, 2-18:1) | endoplasmic reticulum membrane | 2.1.1.17, 2.1.1.71 | YJR073C [Seq_2713] | 22345606
r_2511: phosphatidyl-N,N-dimethylethanolamine methyltransferase (1-18:1, 2-18:1), ER membrane | S-adenosyl-L-methionine + phosphatidyl-N,N-dimethylethanolamine (1-18:1, 2-18:1) -> H+ + S-adenosyl-L-homocysteine + phosphatidylcholine (1-18:1, 2-18:1) | endoplasmic reticulum membrane | 2.1.1.17, 2.1.1.71 | YJR073C [Seq_2713] | 22345606
r_2535: cholinephosphotransferase (1-18:1, 2-18:1), ER membrane | diglyceride (1-18:1, 2-18:1) + CDP-choline -> H+ + CMP + phosphatidylcholine (1-18:1, 2-18:1) | endoplasmic reticulum membrane | 2.7.8.1, 2.7.8.2 | YNL130C [Seq_936] | 22345606
r_2313: dihydroxyacetone phosphate acyltransferase (16:1), ER membrane | palmitoleoyl-CoA(4-) + dihydroxyacetone phosphate -> CoA + acylglycerone phosphate (16:1) | endoplasmic reticulum membrane | 2.3.1.15, 2.3.1.42 | YBL011W [Seq_3336] or YBL011W [Seq_4643] | 22345606
r_2315: dihydroxyacetone phosphate acyltransferase (18:1), ER membrane | oleoyl-CoA + dihydroxyacetone phosphate -> CoA + acylglycerone phosphate (18:1) | endoplasmic reticulum membrane | 2.3.1.15, 2.3.1.42 | YBL011W [Seq_3336] or YBL011W [Seq_4643] | 22345606
r_2316: glycerol-3-phosphate acyltransferase (16:0), lipid particle | glycerol 3-phosphate + palmitoyl-CoA -> CoA + 1-acyl-sn-glycerol 3-phosphate (16:0) | lipid particle | 2.3.1.15, 2.3.1.42 | YBL011W [Seq_3336] or YBL011W [Seq_4643] | 22345606
r_2340: 1-acyl-sn-glycerol-3-phosphate acyltransferase (1-16:0, 2-18:1), lipid particle | oleoyl-CoA + 1-acyl-sn-glycerol 3-phosphate (16:0) -> CoA + phosphatidate (1-16:0, 2-18:1) | lipid particle | 2.3.1.51, 3.1.1.3 | YDL052C [Seq_465] or YKR089C [Seq_2377] | 22345606
r_2317: glycerol-3-phosphate acyltransferase (16:1), lipid particle | glycerol 3-phosphate + palmitoleoyl-CoA(4-) -> CoA + 1-acyl-sn-glycerol 3-phosphate (16:1) | lipid particle | 2.3.1.15, 2.3.1.42 | YBL011W [Seq_3336] or YBL011W [Seq_4643] | 22345606
r_2341: 1-acyl-sn-glycerol-3-phosphate acyltransferase (1-16:1, 2-18:1), lipid particle | oleoyl-CoA + 1-acyl-sn-glycerol 3-phosphate (16:1) -> CoA + phosphatidate (1-16:1, 2-18:1) | lipid particle | 2.3.1.51, 3.1.1.3 | YDL052C [Seq_465] or YKR089C [Seq_2377] | 22345606
r_2318: glycerol-3-phosphate acyltransferase (18:0), lipid particle | glycerol 3-phosphate + stearoyl-CoA -> CoA + 1-acyl-sn-glycerol 3-phosphate (18:0) | lipid particle | 2.3.1.15, 2.3.1.42 | YBL011W [Seq_3336] or YBL011W [Seq_4643] | 22345606
r_2342: 1-acyl-sn-glycerol-3-phosphate acyltransferase (1-18:0, 2-18:1), lipid particle | oleoyl-CoA + 1-acyl-sn-glycerol 3-phosphate (18:0) -> CoA + phosphatidate (1-18:0, 2-18:1) | lipid particle | 2.3.1.51, 3.1.1.3 | YDL052C [Seq_465] or YKR089C [Seq_2377] | 22345606
r_2319: glycerol-3-phosphate acyltransferase (18:1), lipid particle | glycerol 3-phosphate + oleoyl-CoA -> CoA + 1-acyl-sn-glycerol 3-phosphate (18:1) | lipid particle | 2.3.1.15, 2.3.1.42 | YBL011W [Seq_3336] or YBL011W [Seq_4643] | 22345606
r_2343: 1-acyl-sn-glycerol-3-phosphate acyltransferase (1-18:1, 2-18:1), lipid particle | oleoyl-CoA + 1-acyl-sn-glycerol 3-phosphate (18:1) -> CoA + phosphatidate (1-18:1, 2-18:1) | lipid particle | 2.3.1.51, 3.1.1.3 | YDL052C [Seq_465] or YKR089C [Seq_2377] | 22345606
r_2320: dihydroxyacetone phosphate acyltransferase (16:0), lipid particle | dihydroxyacetone phosphate + palmitoyl-CoA -> CoA + acylglycerone phosphate (16:0) | lipid particle | 2.3.1.15, 2.3.1.42 | YBL011W [Seq_3336] or YBL011W [Seq_4643] | 22345606
r_2321: dihydroxyacetone phosphate acyltransferase (16:1), lipid particle | dihydroxyacetone phosphate + palmitoleoyl-CoA(4-) -> CoA + acylglycerone phosphate (16:1) | lipid particle | 2.3.1.15, 2.3.1.42 | YBL011W [Seq_3336] or YBL011W [Seq_4643] | 22345606
r_2322: dihydroxyacetone phosphate acyltransferase (18:0), lipid particle | dihydroxyacetone phosphate + stearoyl-CoA -> CoA + acylglycerone phosphate (18:0) | lipid particle | 2.3.1.15, 2.3.1.42 | YBL011W [Seq_3336] or YBL011W [Seq_4643] | 22345606
r_2323: dihydroxyacetone phosphate acyltransferase (18:1), lipid particle | dihydroxyacetone phosphate + oleoyl-CoA -> CoA + acylglycerone phosphate (18:1) | lipid particle | 2.3.1.15, 2.3.1.42 | YBL011W [Seq_3336] or YBL011W [Seq_4643] | 22345606
r_2440: CDP-diacylglycerol synthase (1-16:0, 2-16:1), mitochondrial membrane | phosphatidate (1-16:0, 2-16:1) + CTP + H+ <-> diphosphate + CDP-diacylglycerol (1-16:0, 2-16:1) | mitochondrial membrane | 2.7.7.41 | YBR029C [Seq_2170] | 22345606
r_2441: CDP-diacylglycerol synthase (1-16:1, 2-16:1), mitochondrial membrane | CTP + H+ + phosphatidate (1-16:1, 2-16:1) <-> diphosphate + CDP-diacylglycerol (1-16:1, 2-16:1) | mitochondrial membrane | 2.7.7.41 | YBR029C [Seq_2170] | 22345606
r_2442: CDP-diacylglycerol synthase (1-18:0, 2-16:1), mitochondrial membrane | CTP + H+ + phosphatidate (1-18:0, 2-16:1) <-> diphosphate + CDP-diacylglycerol (1-18:0, 2-16:1) | mitochondrial membrane | 2.7.7.41 | YBR029C [Seq_2170] | 22345606
r_2443: CDP-diacylglycerol synthase (1-18:1, 2-16:1), mitochondrial membrane | CTP + H+ + phosphatidate (1-18:1, 2-16:1) <-> diphosphate + CDP-diacylglycerol (1-18:1, 2-16:1) | mitochondrial membrane | 2.7.7.41 | YBR029C [Seq_2170] | 22345606
r_2444: CDP-diacylglycerol synthase (1-16:0, 2-18:1), mitochondrial membrane | CTP + H+ + phosphatidate (1-16:0, 2-18:1) <-> diphosphate + CDP-diacylglycerol (1-16:0, 2-18:1) | mitochondrial membrane | 2.7.7.41 | YBR029C [Seq_2170] | 22345606
r_2445: CDP-diacylglycerol synthase (1-16:1, 2-18:1), mitochondrial membrane | CTP + H+ + phosphatidate (1-16:1, 2-18:1) <-> diphosphate + CDP-diacylglycerol (1-16:1, 2-18:1) | mitochondrial membrane | 2.7.7.41 | YBR029C [Seq_2170] | 22345606
r_2464: PS decarboxylase (1-16:0, 2-16:1), mitochondrial membrane | H+ + phosphatidyl-L-serine (1-16:0, 2-16:1) -> CO2 + phosphatidylethanolamine (1-16:0, 2-16:1) | mitochondrial membrane | 4.1.1.65 | YNL169C [Seq_2132] | 22345606
r_2465: PS decarboxylase (1-16:1, 2-16:1), mitochondrial membrane | H+ + phosphatidyl-L-serine (1-16:1, 2-16:1) -> CO2 + phosphatidylethanolamine (1-16:1, 2-16:1) | mitochondrial membrane | 4.1.1.65 | YNL169C [Seq_2132] | 22345606
r_2466: PS decarboxylase (1-18:0, 2-16:1), mitochondrial membrane | H+ + phosphatidyl-L-serine (1-18:0, 2-16:1) -> CO2 + phosphatidylethanolamine (1-18:0, 2-16:1) | mitochondrial membrane | 4.1.1.65 | YNL169C [Seq_2132] | 22345606
r_2467: PS decarboxylase (1-18:1, 2-16:1), mitochondrial membrane | H+ + phosphatidyl-L-serine (1-18:1, 2-16:1) -> CO2 + phosphatidylethanolamine (1-18:1, 2-16:1) | mitochondrial membrane | 4.1.1.65 | YNL169C [Seq_2132] | 22345606
r_2468: PS decarboxylase (1-16:0, 2-18:1), mitochondrial membrane | H+ + phosphatidyl-L-serine (1-16:0, 2-18:1) -> CO2 + phosphatidylethanolamine (1-16:0, 2-18:1) | mitochondrial membrane | 4.1.1.65 | YNL169C [Seq_2132] | 22345606
r_2469: PS decarboxylase (1-16:1, 2-18:1), mitochondrial membrane | H+ + phosphatidyl-L-serine (1-16:1, 2-18:1) -> CO2 + phosphatidylethanolamine (1-16:1, 2-18:1) | mitochondrial membrane | 4.1.1.65 | YNL169C [Seq_2132] | 22345606
r_2470: PS decarboxylase (1-18:0, 2-18:1), mitochondrial membrane | H+ + phosphatidyl-L-serine (1-18:0, 2-18:1) -> CO2 + phosphatidylethanolamine (1-18:0, 2-18:1) | mitochondrial membrane | 4.1.1.65 | YNL169C [Seq_2132] | 22345606
r_2471: PS decarboxylase (1-18:1, 2-18:1), mitochondrial membrane | H+ + phosphatidyl-L-serine (1-18:1, 2-18:1) -> CO2 + phosphatidylethanolamine (1-18:1, 2-18:1) | mitochondrial membrane | 4.1.1.65 | YNL169C [Seq_2132] | 22345606
r_2472: PS decarboxylase (1-16:0, 2-16:1), Golgi membrane | phosphatidyl-L-serine (1-16:0, 2-16:1) + H+ -> CO2 + phosphatidylethanolamine (1-16:0, 2-16:1) | Golgi membrane | 4.1.1.65 | YGR170W [Seq_2029] | 22345606
r_2473: PS decarboxylase (1-16:1, 2-16:1), Golgi membrane | H+ + phosphatidyl-L-serine (1-16:1, 2-16:1) -> CO2 + phosphatidylethanolamine (1-16:1, 2-16:1) | Golgi membrane | 4.1.1.65 | YGR170W [Seq_2029] | 22345606
r_2474: PS decarboxylase (1-18:0, 2-16:1), Golgi membrane | H+ + phosphatidyl-L-serine (1-18:0, 2-16:1) -> CO2 + phosphatidylethanolamine (1-18:0, 2-16:1) | Golgi membrane | 4.1.1.65 | YGR170W [Seq_2029] | 22345606
r_2475: PS decarboxylase (1-18:1, 2-16:1), Golgi membrane | H+ + phosphatidyl-L-serine (1-18:1, 2-16:1) -> CO2 + phosphatidylethanolamine (1-18:1, 2-16:1) | Golgi membrane | 4.1.1.65 | YGR170W [Seq_2029] | 22345606
r_2476: PS decarboxylase (1-16:0, 2-18:1), Golgi membrane | H+ + phosphatidyl-L-serine (1-16:0, 2-18:1) -> CO2 + phosphatidylethanolamine (1-16:0, 2-18:1) | Golgi membrane | 4.1.1.65 | YGR170W [Seq_2029] | 22345606
r_2477: PS decarboxylase (1-16:1, 2-18:1), Golgi membrane | H+ + phosphatidyl-L-serine (1-16:1, 2-18:1) -> CO2 + phosphatidylethanolamine (1-16:1, 2-18:1) | Golgi membrane | 4.1.1.65 | YGR170W [Seq_2029] | 22345606
r_2478: PS decarboxylase (1-18:0, 2-18:1), Golgi membrane | H+ + phosphatidyl-L-serine (1-18:0, 2-18:1) -> CO2 + phosphatidylethanolamine (1-18:0, 2-18:1) | Golgi membrane | 4.1.1.65 | YGR170W [Seq_2029] | 22345606
r_2479: PS decarboxylase (1-18:1, 2-18:1), Golgi membrane | H+ + phosphatidyl-L-serine (1-18:1, 2-18:1) -> CO2 + phosphatidylethanolamine (1-18:1, 2-18:1) | Golgi membrane | 4.1.1.65 | YGR170W [Seq_2029] | 22345606
r_2480: PS decarboxylase (1-16:0, 2-16:1), vacuolar membrane | phosphatidyl-L-serine (1-16:0, 2-16:1) + H+ -> CO2 + phosphatidylethanolamine (1-16:0, 2-16:1) | vacuolar membrane | 4.1.1.65 | YGR170W [Seq_2029] | 22345606
r_2481: PS decarboxylase (1-16:1, 2-16:1), vacuolar membrane | H+ + phosphatidyl-L-serine (1-16:1, 2-16:1) -> CO2 + phosphatidylethanolamine (1-16:1, 2-16:1) | vacuolar membrane | 4.1.1.65 | YGR170W [Seq_2029] | 22345606
r_2482: PS decarboxylase (1-18:0, 2-16:1), vacuolar membrane | H+ + phosphatidyl-L-serine (1-18:0, 2-16:1) -> CO2 + phosphatidylethanolamine (1-18:0, 2-16:1) | vacuolar membrane | 4.1.1.65 | YGR170W [Seq_2029] | 22345606
r_2483: PS decarboxylase (1-18:1, 2-16:1), vacuolar membrane | H+ + phosphatidyl-L-serine (1-18:1, 2-16:1) -> CO2 + phosphatidylethanolamine (1-18:1, 2-16:1) | vacuolar membrane | 4.1.1.65 | YGR170W [Seq_2029] | 22345606
r_2484: PS decarboxylase (1-16:0, 2-18:1), vacuolar membrane | H+ + phosphatidyl-L-serine (1-16:0, 2-18:1) -> CO2 + phosphatidylethanolamine (1-16:0, 2-18:1) | vacuolar membrane | 4.1.1.65 | YGR170W [Seq_2029] | 22345606
r_2485: PS decarboxylase (1-16:1, 2-18:1), vacuolar membrane | H+ + phosphatidyl-L-serine (1-16:1, 2-18:1) -> CO2 + phosphatidylethanolamine (1-16:1, 2-18:1) | vacuolar membrane | 4.1.1.65 | YGR170W [Seq_2029] | 22345606
r_2486: PS decarboxylase (1-18:0, 2-18:1), vacuolar membrane | H+ + phosphatidyl-L-serine (1-18:0, 2-18:1) -> CO2 + phosphatidylethanolamine (1-18:0, 2-18:1) | vacuolar membrane | 4.1.1.65 | YGR170W [Seq_2029] | 22345606